Subunit: ERAP2
Organism: Homo sapiens

Complexes listed under this subunit:
ERAP2 x2 [PDB; PDB:7sh0, PDB:7nsk, PDB:5j6s, PDB:3se6, PDB:5k1v, PDB:7pfs, PDB:5ab0, PDB:4jbs]